Reaction: (R)-DNPA (MNXM13744) + H2O (WATER) = (R)-Hemiketal (MNXM9499)
Not balanced or not checked.
Compounds:
- (R)-DNPA (MNXM13744; chebi:81996), C16H14O5, charge 0, SMILES CC1=C2C(=O)C3=C(O)C=CC=C3C=C2C[C@H](CC(=O)O)O1
- H2O (WATER; mnx:WATER), H2O, charge 0, SMILES [H]O[H]
- (R)-Hemiketal (MNXM9499; chebi:81703), C16H15O5S*, charge 0, SMILES [*]SC(=O)C[C@H]1CC2=C(C(=O)C3=C(O)C=CC=C3C2)C(C)(O)O1

The same reaction in each source database:
- KEGG: (R)-Hemiketal <=> (R)-DNPA + H2O
- ModelSEED: (R)-Hemiketal = H2O + (R)-DNPA

Names: R09311

Source identifiers: KEGG R09311, ModelSEED rxn16160
MetaNetX MNXR112742
